MLF2: innate immunity interactions
Curated in InnateDB. Organism: Homo sapiens.

- NR3C1 physically associates with MLF2 mRNA (physical association; MLF2 RNA). anti bait coimmunoprecipitation, epithelial cell, bronchial epithelial cell line, PMID 21148795